SLC25A18 (Homo sapiens): relations recorded in Recon X
The pairs below are inferred automatically from reactions and complexes. Any citations are for those, not for the pair itself.

SLC25A18 catalyses a step that follows the step catalysed by ABAT [PMID 7721088, 10407778, 14598172, 15304357]; ACO1 [PMID 8087205, 14598172]; ACO2 [PMID 8087205, 14598172]; ACSS1 [PMID 1286669, 2211729, 14598172]; ACSS2 [PMID 1286669, 2211729, 14598172]; ALDH4A1 [PMID 454616, 2088925, 8621661, 9700195, 14598172, 15663181]; ASNS [PMID 2564390, 2886907, 11897791, 14598172, 15592994, 34679360]; BCAT1 [PMID 6933702, 9165094, 11897791, 14598172, 15592994, 16141215 and 1 more]; BCAT2 [PMID 6933702, 9165094, 14598172]; CAD [PMID 4684686, 8619816, 11897791, 14598172, 15592994, 34679360]; CTPS2 [PMID 10899599, 11897791, 14598172, 15592994, 16179339, 16820675 and 1 more]; FTCD [PMID 7901203, 10773664, 11897791, 12815595, 14598172, 15592994 and 1 more]; GFPT1 [PMID 1460020, 10198162, 11842094, 11897791, 14598172, 15592994 and 2 more]; GFPT2 [PMID 1460020, 10198162, 11842094, 11897791, 14598172, 15592994 and 2 more]; GLUD2 [PMID 3368458, 12324473, 14598172]; GMPS [PMID 7706277, 8089153, 11897791, 14598172, 15592994, 23816837 and 1 more]; GOT1 [PMID 2225456, 2241899, 3346220, 6930651, 7113743, 11897791 and 6 more]; GOT2 [PMID 754189, 1973834, 3346220, 6930651, 14598172, 15189131 and 1 more]; GPT [PMID 11863375, 14598172]; GPT2 [PMID 11863375, 14598172]; HACD1 [PMID 8602861, 8661012, 10395894, 10721716, 14598172, 15489334]; HACD2 [PMID 8602861, 8661012, 10395894, 10721716, 14598172, 15489334]; HIBCH [PMID 1968061, 14598172]; KYAT1 [PMID 8908429, 10559215, 10756023, 13357462, 14598172, 15016471]; NADSYN1 [PMID 11897791, 12547821, 14598172, 15592994, 34679360].
SLC25A18 catalyses a step that follows the step catalysed by NME1 [PMID 1968061, 3511062, 14598172]; NME1-NME2 [PMID 1968061, 3511062, 14598172]; NME2 [PMID 1968061, 3511062, 14598172]; NME3 [PMID 1968061, 3511062, 14598172]; NME4 [PMID 1968061, 3511062, 14598172]; NME5 [PMID 1968061, 3511062, 14598172]; NME6 [PMID 1968061, 3511062, 14598172]; NME7 [PMID 1968061, 3511062, 14598172]; OAT [PMID 9514741, 14598172]; OPLAH [PMID 9516961, 9751079, 11897791, 14598172, 15592994, 34679360]; PKLR [PMID 1968061, 3511062, 14598172]; PKM [PMID 1968061, 3511062, 14598172]; PPAT [PMID 762062, 4348202, 4726295, 8106516, 8380692, 9108165 and 5 more]; SLC1A1 [PMID 11242046, 11897791, 14530974, 14598172, 15592994, 16116111 and 2 more]; SLC1A2 [PMID 11242046, 11897791, 14530974, 14598172, 14730707, 15592994 and 3 more]; SLC1A4 [PMID 11824937, 14502423, 14598172]; SLC1A6 [PMID 11242046, 11897791, 14530974, 14598172, 15592994, 16116111 and 2 more]; SLC1A7 [PMID 11242046, 11897791, 14530974, 14598172, 15592994, 16116111 and 2 more]; SLC25A12 [PMID 14598172]; SLC25A13 [PMID 14598172]; SLC25A20 [PMID 10823827, 14598172]; TAT [PMID 1973834, 11897791, 14598172, 15592994, 16602095, 16640556 and 2 more].
SLC25A18 catalyses a step that precedes the step catalysed by ABAT [PMID 7721088, 10407778, 14598172, 15304357]; ACO1 [PMID 8087205, 14598172]; ACO2 [PMID 8087205, 14598172]; ACSS1 [PMID 1286669, 2211729, 14598172]; ACSS2 [PMID 1286669, 2211729, 14598172]; ALDH18A1 [PMID 10037775, 11897791, 14598172, 15592994, 34679360]; ALDH4A1 [PMID 454616, 2088925, 14598172, 15663181]; BCAT1 [PMID 6933702, 9165094, 14598172]; BCAT2 [PMID 6933702, 9165094, 14598172]; FPGS [PMID 1409616, 8662720, 10777604, 11897791, 14598172, 15592994 and 1 more]; GAD1 [PMID 1924293, 8088791, 14598172]; GAD2 [PMID 1924293, 8088791, 14598172]; GCLC [PMID 14598172]; GCLM [PMID 14598172]; GLUD2 [PMID 3368458, 12324473, 14598172]; GLUL [PMID 14598172]; GOT1 [PMID 2225456, 3346220, 6930651, 7113743, 14598172, 15189131]; GOT2 [PMID 754189, 1973834, 3346220, 4052435, 6930651, 11897791 and 6 more]; GPT [PMID 11863375, 14598172]; GPT2 [PMID 11863375, 14598172]; HIBCH [PMID 1968061, 14598172]; KYAT1 [PMID 8908429, 10559215, 10756023, 14598172]; LGSN [PMID 14598172]; NAGS [PMID 11897791, 12459178, 14598172, 15050968, 15592994, 34679360]; NME1 [PMID 1968061, 3511062, 14598172].
SLC25A18 catalyses a step that precedes the step catalysed by NME1-NME2 [PMID 1968061, 3511062, 14598172]; NME2 [PMID 1968061, 3511062, 14598172]; NME3 [PMID 1968061, 3511062, 14598172]; NME4 [PMID 1968061, 3511062, 14598172]; NME5 [PMID 1968061, 3511062, 14598172]; NME6 [PMID 1968061, 3511062, 14598172]; NME7 [PMID 1968061, 3511062, 14598172]; OAT [PMID 1737786, 6819292, 9514741, 11897791, 14598172, 15592994 and 1 more]; PKLR [PMID 1968061, 3511062, 14598172]; PKM [PMID 1968061, 3511062, 14598172]; PSAT1 [PMID 12633500, 14598172]; SLC17A6 [PMID 11432869, 12811560, 14598172, 15383652]; SLC17A7 [PMID 11432869, 12811560, 14598172, 15383652]; SLC17A8 [PMID 11432869, 12811560, 14598172, 15383652]; SLC25A12 [PMID 14598172]; SLC25A13 [PMID 14598172]; SLC3A2 [PMID 14598172, 14770310]; SLC7A11 [PMID 14598172, 14770310]; TAT [PMID 1973834, 14598172].
SLC25A18 controls transport of the chemical L-glutamate(1-) [PMID 11897791, 14598172, 15592994, 34679360].